RGL1 (SGD:S000005987)
Organism: Saccharomyces cerevisiae S288C
Type: Gene Ontology causal activity model

Annotated activities:
- RGL1 has no recorded molecular function [no data found: GO_REF:0000015]
- RGL1 acts in protein localization to bud neck [mutant phenotype: PMID 22344253]
Other statements:
- RGL1 (located in cellular bud neck) [high throughput direct assay: PMID 14562095]
- RGL1 (located in cytoplasm) [high throughput direct assay: PMID 14562095]